Organism: Homo sapiens
Source: SignaLink_function, functional category of intercellular communication

Members (126):
- AMH, ANGPT1, ANGPT2, ANGPT4, ANGPTL1, AREG, BDNF, BMP15, BMP2, BMP4, BMP6, BMP7, BMP8B, BTC, CCN3, CNTN1, CNTN6, CSF1, CSF2, CSF3, CTF1, DHH, DLL1, DLL3, DLL4, EFNA1, EFNA2, EFNA3, EFNA4, EFNA5, EFNB1, EFNB2, EFNB3, EGF, EPO, FGF1, FGF10, FGF17, FGF18, FGF2, FGF22, FGF3, FGF4, FGF6, FGF7, FGF8, GDF1, GDF11, GDF5, GDF6
- GDNF, GH1, HBEGF, HGF, IFNA13, IFNG, IFNK, IFNL1, IFNL2, IFNL3, IGF1, IGF2, IHH, IL10, IL11, IL12A, IL13, IL15, IL19, IL1A, IL1B, IL2, IL20, IL21, IL22, IL23A, IL24, IL26, IL27, IL3, IL31, IL36G, IL4, IL5, IL6, IL7, IL9, INHBA, INS, JAG1, JAG2, LEP, LIF, MDK, MFAP2, MST1, NGF, NODAL, NRG2, NRG3
- NRG4, NTF3, OSM, PDGFA, PDGFB, PDGFC, PDGFD, PRL, PTN, SHH, TGFA, TGFB1, TGFB2, TGFB3, THPO, TSLP, VEGFB, WNT1, WNT10B, WNT16, WNT2, WNT3A, WNT4, WNT5A, WNT7A, WNT8A

Category: ligand